Regulon: TPP regulon
Species: Mycobacterium marinum M
Database: RegPrecise 3
Biological process: Thiamine biosynthesis
Effector: Thiamine pyrophosphate
Regulator family: RF00059
Regulog: TPP - Mycobacteriaceae
Regulator type: RNA regulatory element
Size: 5 genes in 2 operons
Method: comparative genomics reconstruction; positions are relative to the first gene's start codon

Regulated operons:
- thiO-thiS-thiG. Element: CTGAAGAACACGGGA... at -120 (score 40.9). Genes: thiO (MMAR_0718): Glycine oxidase ThiO (EC 1.4.3.19); thiS (MMAR_0719): Sulfur carrier protein ThiS; thiG (MMAR_0720): Thiazole biosynthesis protein ThiG.
- thiC-thiD. Element: AATTAACGCACGCGG... at -113 (score 50.1). Genes: thiC (MMAR_0735): Thiamin biosynthesis protein ThiC; thiD (MMAR_0734): Phosphomethylpyrimidine kinase (EC 2.7.4.7).
